Pathway figure: Pathway reconstruction
Paper: Identification of Deregulated Pathways, Key Regulators, and Novel miRNA-mRNA Interactions in HPV-Mediated Transformation. Iris Babion, et al. Cancers (Basel). 2020 Mar;12(3):700. PMC7140059, Figure 2
Candidate Homo sapiens genes, from OCR of the figure and alias matching: MTOR, TGFB1, TGFB2, TGFB3

Caption: Pathway reconstruction. Inferred dynamic networks of the (a) focal adhesion, (b) mTOR signaling, and (c) TGF-beta signaling pathways. Blue circles are the nodes of the network and represent genes. The lines depict which genes’ mRNA expression level at the current time point, denoted by Yt, affect the genes’ mRNA expression level at a future time point, denoted Yt + 1. Solid and dashed lines indicate whether this relation is of a stimulating (positive) or suppressing (negative) nature, respectively. For plotting purposes, genes with a total edge strength (sum of all absolute in and out connections of the respective gene) <0.25 (or <1 for TGF-beta signaling) were excluded.
